N-Acetylgalactosamine 4-sulfate (cpd14981) in ModelSEED biochemistry

formula C8H14NO9S, charge -1, mass 300.0; SMILES CC(=O)N[C@H]1C(O)O[C@H](CO)[C@H](OS(=O)(=O)[O-])[C@@H]1O; InChIKey WHCJUIFHMJFEFZ-IYWGXSQHSA-M

KEGG C16265

Formed in:
- H2O => N-Acetylgalactosamine 4-sulfate (rxn07616, EC 3.2.1.35)
- H2O + (GalNAc)2(GlcA)1(S)2 <=> Chondroitin 4-sulfate + N-Acetylgalactosamine 4-sulfate (rxn39879)